Pathway figure: Nobiletin ameliorates high fat-induced disruptions in rhythmic glucagon-like peptide-1 secretion
Paper: Nobiletin ameliorates high fat-induced disruptions in rhythmic glucagon-like peptide-1 secretion. Alexandre Martchenko, et al. Sci Rep. 2022;12:7271. PMC9068808, F5

Caption: Nobiletin activates metabolic pathways in primary L cells in HFD-fed mice. Network analysis comparing pathway enrichment between transcriptomes of primary L cells isolated from (a) control (CON)- and high-fat diet (HFD) fed-, as well as (b) HFD and HFD + nobiletin (NOB) Gcg-Venus mice at ZT14. Orange dots indicate pathways enriched to the control (a) and HFD (b) conditions; blue dots indicate pathways enriched to the HFD (a) and HFD + NOB (b) treatments, with the size of the dot indicating the number of genes contained in the pathway. n = 3.
